Jerby2010_Liver_Metabolism (BioModels MODEL1009150002): Tetrahydrobiopterin
Organism: an unnamed organism
2 reactions and 2 genes.

reaction | equation | compartment | EC | gene rule | PMID
THBPT4ACAMDASE: Tetrahydrobiopterin-4a-carbinolamine dehydratase | Tetrahydrobiopterin-4a-carbinolamine => 6,7-Dihydrobiopterin + H2O | cytoplasm | - | (5092.1) or (5092.2) | -
DHPR2: 6,7-dihydropteridine reduction | 5-Methyltetrahydrofolate + 6,7-Dihydrobiopterin => H+ + 5,10-Methylenetetrahydrofolate + Tetrahydrobiopterin | cytoplasm | - | - | -